Caption: Characterized metabolon in plants.(A) Metabolon of the TCA cycle ().(B) Glycolysis metabolon ().(C) Early steps of phenylpropanoid biosynthesis ().(D) Cyanogenic glucoside biosynthetic pathway (). The red metabolites are channeled. The gray metabolites are unhandled. The channel information of black metabolites is unclear, denoted as n in (A) to (C).
Paper: Metabolons, enzyme–enzyme assemblies that mediate substrate channeling, and their roles in plant metabolism. Youjun Zhang, et al. Plant Commun. 2021 Jan 11;2(1):100081. PMC7816073, F2
Pathway figure: Characterized metabolon in plants.(A) Metabolon of the TCA cycle ().(B) Glycolysis metabolon ().(C) Early steps of phenylpropanoid biosynthesis ().(D) Cyanogenic glucoside biosynthetic pathway ()
